Organism: Methanococcus aeolicus (strain ATCC BAA-1280 / DSM 17508 / OCM 812 / Nankai-3)

Sub-pathway: pyruvate from D-glyceraldehyde 3-phosphate
Step 1 of 5: Glyceraldehyde-3-phosphate dehydrogenase, gene gap (Maeo_0627), UniProt A6UUN9, EC 1.2.1.59
  D-glyceraldehyde 3-phosphate + phosphate + NADP(+) = (2R)-3-phospho-glyceroyl phosphate + NADPH + H(+) [RHEA:10296]
  D-glyceraldehyde 3-phosphate + phosphate + NAD(+) = (2R)-3-phospho-glyceroyl phosphate + NADH + H(+) [RHEA:10300]
  Location: Cytoplasm
  Evidence for the pathway: by sequence model
Step 3 of 5: 2,3-bisphosphoglycerate-independent phosphoglycerate mutase, gene apgM (Maeo_0182), UniProt A6UTF2, EC 5.4.2.12
  (2R)-2-phosphoglycerate = (2R)-3-phosphoglycerate [RHEA:15901]
  Evidence for the pathway: by sequence model
Step 4 of 5: Enolase, gene eno (Maeo_0609), UniProt A6UUM2, EC 4.2.1.11
  (2R)-2-phosphoglycerate = phosphoenolpyruvate + H2O [RHEA:10164]
  Cofactors: Mg(2+)
  Location: Cytoplasm. Secreted. Cell surface
  Function: Catalyzes the reversible conversion of 2-phosphoglycerate (2-PG) into phosphoenolpyruvate (PEP). It is essential for the degradation of carbohydrates via glycolysis.
  Evidence for the pathway: by sequence model

Pathway: glycolysis (carbohydrate degradation) in Methanococcus aeolicus (strain ATCC BAA-1280 / DSM 17508 / OCM 812 / Nankai-3).
